Pathway figure: Metacore™ apoptosis signaling pathway relating to TNF receptors, NFkB and BCL-2 antiapoptotic family genes
Paper: Apoptosis-related gene expression in glioblastoma (LN-18) and medulloblastoma (Daoy) cell lines. Iwona Wybranska, et al. Hum Cell. 2013;26(4):137-148. PMC3844829, F2
Text mining of the figure suggests these Homo sapiens genes: TNFRSF18, TNFRSF10A, TNFRSF21, FADD, LAP

Caption: The Metacore™ apoptosis signaling pathway relating to TNF receptors, NFkB and BCL-2 antiapoptotic family genes. Bars indicate the degree of up- or downregulation of the gene target relative to HUVEC cells; means decreased gene expression. means increased gene expression; height of bars corresponds to the change value. Numbers in symbols indicate: 1 LN18, 2 Daoy cell lines; number of asterisks reflects the statistical significance of the p value (* p < 0.05, ** p < 0.01, *** p < 0.001)
